ferrous sulfate
Oryctolagus cuniculus, Comparative Toxicogenomics Database, MeSH C020748

Effects on cell and tissue processes:
- ferrous sulfate results in decreased manganese ion transmembrane transport, in Reticulocytes, Cells, Cultured (PMID 8735697)
- ferrous sulfate results in decreased manganese ion transmembrane transport, in Erythrocytes, Cells, Cultured (PMID 8735697)
